A KEGG ortholog group

Reactions catalysed:
  D-erythro-3-Hydroxyaspartate <=> Glycine + Glyoxylate (R09718)

Pathways:
  Glyoxylate and dicarboxylate metabolism (map00630)
  Metabolic pathways (map01100)
  Microbial metabolism in diverse environments (map01120)

Functional classification:
  KEGG Orthology (KO) > Not Included in Pathway or Brite > Unclassified: metabolism > Enzymes with EC numbers
  Enzymes > 4. Lyases > 4.1  Carbon-carbon lyases > 4.1.3  Oxo-acid-lyases > 4.1.3.41  this ortholog

Name of this ortholog: 3-hydroxy-D-aspartate aldolase
KEGG ortholog K18425
Symbol: dhaa, bhcC
EC: 4.1.3.41

Cross-references:
  COG: COG3616

References:
  Liu JQ et al. A novel enzyme, D-3-hydroxyaspartate aldolase from Paracoccus denitrificans IFO 13301: purification, characterization, and gene cloning. Appl Microbiol Biotechnol 62:53-60 (2003) PMID:12835921
